A tailoring enzyme of natural product biosynthesis.

Organism: Streptomyces diastatochromogenes
Cluster: polyketomycin (MIBiG BGC0001061)
Auxiliary enzymes: PokM3 (CoA ligase)

Reaction 1: methylation. C-methylation of methylsalicylic acid bound to coenzyme A. Auxiliary enzyme PokM3 needed to load methylsalicylic acid on coenzyme A.
  Cc1cccc(O)c1C(=O)SCCNC(=O)CCNC(=O)[C@H](O)C(C)(C)COP(=O)(O)OP(=O)(O)OC[C@H]1O[C@@H](n2cnc3c(N)ncnc32)[C@H](O)[C@@H]1OP(=O)(O)O => Cc1ccc(C)c(C(=O)SCCNC(=O)CCNC(=O)[C@H](O)C(C)(C)COP(=O)(O)OP(=O)(O)OC[C@H]2O[C@@H](n3cnc4c(N)ncnc43)[C@H](O)[C@@H]2OP(=O)(O)O)c1O (Converts CoA-bound 6-methylsalicylic acid to 3,6-dimethylsalicylic acid) [intermediate]
  reaction SMARTS: [#6:8]-[c:2]1[c:3][c:4][c:5][c:6](-[#8:9])[c:1]1-[#6:7](=[O:10])-[#16:11]-[#6:57]-[#6:56]-[#7:55]-[#6:53](=[O:54])-[#6:52]-[#6:51]-[#7:50]-[#6:48](=[O:49])-[#6@H:47](-[#8:58])[C:13]([#6:12])([#6:14])[#6:15]-[#8:16][P:17]([#8:19])(=[O:18])[#8:20][P:21]([#8:23])(=[O:22])[#8:24]-[#6:25]-[#6@H:26]-1-[#8:30]-[#6@H:29](-[#6@H:28](-[#8:41])-[#6@@H:27]-1-[#8:42][P:43]([#8:45])([#8:46])=[O:44])-[n:31]1[c:32][n:33][c:34]2[c:35](-[#7:40])[n:36][c:37][n:38][c:39]12>>[#6:60]-[c:5]1[c:4][c:3][c:2](-[#6:8])[c:1](-[#6:7](=[O:10])-[#16:11]-[#6:57]-[#6:56]-[#7:55]-[#6:53](=[O:54])-[#6:52]-[#6:51]-[#7:50]-[#6:48](=[O:49])-[#6@H:47](-[#8:58])[C:13]([#6:12])([#6:14])[#6:15]-[#8:16][P:17]([#8:19])(=[O:18])[#8:20][P:21]([#8:23])(=[O:22])[#8:24]-[#6:25]-[#6@H:26]-2-[#8:30]-[#6@H:29](-[#6@H:28](-[#8:41])-[#6@@H:27]-2-[#8:42][P:43]([#8:45])([#8:46])=[O:44])-[n:31]2[c:32][n:33][c:34]3[c:35](-[#7:40])[n:36][c:37][n:38][c:39]23)[c:6]1-[#8:9] |r|
  evidence: In vitro assay, Knock-out studies; doi:10.1021/acs.biochem.7b01219

References: doi:10.1002/cbic.200800823

The enzyme is PokMT1, C-methyltransferase (MITE MITE0000080; uniprot C0JWB3, genpept ACN64833.1).